Relations of Homo sapiens GLS in KEGG, through Pathway Commons
The pairs below are inferred automatically from reactions and complexes. Any citations are for those, not for the pair itself.

GLS catalyses a step that follows the step catalysed by GGH; GMPR; GMPR2; KYAT3; OPLAH.